Organism: Homo sapiens
Source: UniProt tissue, tissue

Members (4):
1. LRP12, OSCP1, RECK, TGFA

Category: Tumor-derived cell lines